L-lysine biosynthesis pathway and variant pathways for uptake of glucose, fructose and sucrose in C
Metabolic engineering of carbohydrate metabolism systems in Corynebacterium glutamicum for improving the efficiency of l-lysine production from mixed sugar. Jian-Zhong Xu, et al. Microb Cell Fact. 2020;19:39. PMC7029506, F3

Schematic representation of l-lysine biosynthesis pathway and variant pathways for uptake of glucose, fructose and sucrose in C. glutamicum. Red lines indicate the introduced exogenous pathway. Pink lines indicate the strengthened endogenous pathway. “×” indicates gene deletion. ScrB: Sucrose-6-phosphate hydrolase, ScrK: Fructokinase, GlK: Glucokinase, PFK: Phosphofructokinase, GAPDH: Glyceraldehyde-3-phosphate dehydrogenase, PGK: Phosphoglycerate kinase, PYK: Pyruvate kinase, PYC: Pyruvate carboxylase, PPC: Phosphoenolpyruvate carboxylase, NDH-2: NADH dehydrogenase, Op. Optimized
